Subunit: ARHGAP27
Organism: Homo sapiens

Complexes listed under this subunit:
- ARHGAP27 x2 [PDB; PDB:3pp2]